# Catechin (SMP0552635)

Organism: Bacillus subtilis (strain 168)
Category: Metabolite Pathway / Signaling

## Description
Bacillus subtilis LmrA is known to be a repressor that regulates the lmrAB and yxaGH operons; lmrB and yxaG encode a multidrug resistance pump and quercetin 2,3-dioxygenase, respectively. The catechin effector pathway is part of a bacterial response system that enables detoxification or resistance to catechins, a group of plant-derived polyphenolic compounds with antimicrobial properties. This pathway is regulated by the LmrA regulog, in which LmrA acts as a transcriptional regulator that responds to the presence of catechins or related stress-inducing compounds. LmrA typically regulates genes that help counteract the oxidative or membrane-disrupting effects of catechins, supporting bacterial survival in plant-associated or polyphenol-rich environments. Key genes in the LmrA regulog include: yxaG – Encodes a glutathione-dependent epoxide hydrolase, an enzyme potentially involved in detoxifying reactive epoxide intermediates generated by catechin metabolism or stress responses. qodI – Encodes a quinone oxidoreductase, which likely contributes to redox balancing by reducing quinones and mitigating oxidative stress triggered by catechins.

## Compounds and other labels in the diagram
2-(3,4-Dihydroxybenzoyloxy)-4,6-dihydroxybenzoate; Activator binding site; Carbon monoxide; D-Glucose; Gluconeogenesis; L-Malic acid; operator; Promoter; Protein; Quercetin; terminator; transcriptional regulator

## References
PMID 17483215, PMID 27170159, PMID 20460727, PMID 6280141, PMID 6280140, PMID 9278503